Caption: Illustration of the activation of MAPK/MSK signaling pathway in LgA-H rats. Intake of large amount of oxycodone during long-access over 20 days caused increased phosphorylation of PKC, ERK1/2, MSK1, and MSK2. Increased MSK phosphorylation is accompanied by increased histone H3 phosphoacetylation and CREB phosphorylation. In addition, there were increases in the protein expression of two acetyltransferases, CBP and Tip60 that acetylate H3K27. Recruitment of CBP by CREB and histone modifications serve to create a permissible transcriptional environment that led to increased mRNA levels of GluA2 and GluA3 in a MSK1-dependent fashion. This kinase-histone modification cascade may serve as targets for therapeutic interventions against oxycodone use disorder.
Paper: Oxycodone self-administration activates the mitogen-activated protein kinase/ mitogen- and stress-activated protein kinase (MAPK-MSK) signaling pathway in the rat dorsal striatum. Christopher A. Blackwood, et al. Sci Rep. 2021;11:2567. PMC7843984, F9
Pathway figure: Illustration of the activation of MAPK/MSK signaling pathway in LgA-H rats
